MNXR195537: 3-octaprenyl-4-hydroxybenzoate carboxy-lyase

Reaction: 2-Octaprenylphenol (MNXM1368724) + CO2 (MNXM13) = 3-Octaprenyl-4-hydroxybenzoate (MNXM1368758)
Mass and charge balanced.
Compounds:
- 2-Octaprenylphenol (MNXM1368724; keggC:C05810), C46H70O, charge 0, SMILES CC(C)=CCC/C(C)=C/CC/C(C)=C/CC/C(C)=C/CC/C(C)=C/CC/C(C)=C/CC/C(C)=C/CC/C(C)=C/CC1=C(O)C=CC=C1
- CO2 (MNXM13; chebi:16526), CO2, charge 0, SMILES O=C=O
- 3-Octaprenyl-4-hydroxybenzoate (MNXM1368758; keggC:C05809), C47H70O3, charge 0, SMILES CC(C)=CCC/C(C)=C/CC/C(C)=C/CC/C(C)=C/CC/C(C)=C/CC/C(C)=C/CC/C(C)=C/CC/C(C)=C/CC1=C(O)C=CC(C(=O)O)=C1
EC numbers: 4.1.1.98 (4-hydroxy-3-polyprenylbenzoate decarboxylase)

The same reaction in each source database:
- KEGG R04986 (3-octaprenyl-4-hydroxybenzoate carboxy-lyase): 3-Octaprenyl-4-hydroxybenzoate <=> 2-Octaprenylphenol + CO2
